type III secretion protein D
KEGG ortholog K03220
Symbol: yscD, sctD, ssaD

Functional classification:
  KEGG Orthology (KO) > Brite Hierarchies > Protein families: signaling and cellular processes > Secretion system
  Secretion system > Type III secretion system > Type III secretion core apparatus

Genes in model organisms:
  Pseudomonas aeruginosa PAO1: pscD

Cross-references:
  TC: 3.A.6.1

References:
  Michiels T et al. Analysis of virC, an operon involved in the secretion of Yop proteins by Yersinia enterocolitica. J Bacteriol 173:4994-5009 (1991) PMID:1860816
